MNXR194298: inositol phosphorylceramide mannosyltransferase

Reaction: GDP (MNXM1103285) + an alpha-D-mannosyl-(1<->6)-1D-myo-inositol-1-phospho-N-[(R)-2-hydroxy-very-long-chain fatty acyl]-(R)-4-hydroxysphingoid base (MNXM1133235) + H(+) (MNXM1) = GDP-alpha-D-mannose (MNXM1104188) + a 1D-myo-inositol-1-phospho-N-[(R)-2-hydroxy-very-long-chain fatty acyl]-(R)-4-hydroxysphingoid base (MNXM1133240)
Mass and charge balanced.
EC numbers: 2.4.1.370 (inositol phosphorylceramide mannosyltransferase)

The same reaction in each source database:
- Rhea 64596: a 1D-myo-inositol-1-phospho-N-[(R)-2-hydroxy-very-long-chain fatty acyl]-(R)-4-hydroxysphingoid base + GDP-alpha-D-mannose = an alpha-D-mannosyl-(1<->6)-1D-myo-inositol-1-phospho-N-[(R)-2-hydroxy-very-long-chain fatty acyl]-(R)-4-hydroxysphingoid base + GDP + H(+)
